Reaction: NADH (MNXM10) + H(+) (MNXM1) + 3-Oxo-OPC6-CoA (MNXM731112) = 3-Hydroxy-OPC6-CoA (MNXM1106938) + NAD(+) (MNXM8)
Mass and charge balanced.
Compounds:
- NADH (MNXM10; chebi:57945), C21H27N7O14P2, charge -2, SMILES NC(=O)C1=CN([C@@H]2O[C@H](COP(=O)([O-])OP(=O)([O-])OC[C@H]3O[C@@H](N4C=NC5=C4N=CN=C5N)[C@H](O)[C@@H]3O)[C@@H](O)[C@H]2O)C=CC1
- H(+) (MNXM1; mnx:PROTON), H, charge 1, SMILES [H+]
- 3-Oxo-OPC6-CoA (MNXM731112; keggC:C16334), C37H58N7O19P3S, charge 0, SMILES CC/C=C\C[C@@H]1C(=O)CC[C@@H]1CCCC(=O)CC(=O)SCCNC(=O)CCNC(=O)[C@H](O)C(C)(C)COP(=O)(O)OP(=O)(O)OC[C@H]1O[C@@H](N2C=NC3=C2N=CN=C3N)[C@H](O)[C@@H]1OP(=O)(O)O
- 3-Hydroxy-OPC6-CoA (MNXM1106938; keggC:C16333), C37H60N7O19P3S, charge 0, SMILES CC/C=C\C[C@@H]1C(=O)CC[C@@H]1CCCC(O)CC(=O)SCCNC(=O)CCNC(=O)[C@H](O)C(C)(C)COP(=O)(O)OP(=O)(O)OC[C@H]1O[C@@H](N2C=NC3=C2N=CN=C3N)[C@H](O)[C@@H]1OP(=O)(O)O
- NAD(+) (MNXM8; chebi:57540), C21H26N7O14P2, charge -1, SMILES NC(=O)C1=CC=C[N+]([C@@H]2O[C@H](COP(=O)([O-])OP(=O)([O-])OC[C@H]3O[C@@H](N4C=NC5=C4N=CN=C5N)[C@H](O)[C@@H]3O)[C@@H](O)[C@H]2O)=C1

The same reaction in each source database:
- KEGG: 3-Hydroxy-OPC6-CoA + NAD+ <=> 3-Oxo-OPC6-CoA + NADH + H+
- ModelSEED: NAD + 3-Hydroxy-OPC6-CoA = NADH + H+ + 3-Oxo-OPC6-CoA

Names: R07894; long-chain-3-hydroxyacyl-CoA dehydrogenase; 3-hydroxyacyl-CoA dehydrogenase
EC numbers: 1.1.1.211 (long-chain-3-hydroxyacyl-CoA dehydrogenase); 1.1.1.35 (3-hydroxyacyl-CoA dehydrogenase)
Source identifiers: KEGG R07894, ModelSEED rxn07684
MetaNetX MNXR191306
